CMC2
Organism: Homo sapiens
Identifier: Q9NRP2
Protein name: COX assembly mitochondrial protein 2 homolog

Regulation collected from pathway and interaction resources:
- E2F4 (Transcription factor E2F4) regulates transcription of CMC2 [ENCODE-proximal, HTRIdb; PMID 17531812]
- FOXP3 (Forkhead box protein P3) regulates transcription of CMC2 [HTRIdb; PMID 20554955]

Intercellular roles and location: intracellular